Candidate Homo sapiens genes, from OCR of the figure and alias matching: VEGFB, HIF1A, VEGFC, SERPINF1, MAPK3, MAPK1, VEGFA, PGF, VEGFD

Caption: Nicotine promotes NPC cell proliferation by simultaneously promoting the α7AChR, ERK, HIF-1α and VEGF/PEDF signaling. Nicotine interacts with α7AChR on the surface of NPC cells, activates ERK/MAPK signaling pathway, upregulates HIF-1α expression, elevates VEGF/PEDF ratio, thereby promotes NPC cells proliferation.
Paper: Nicotine Promotes Proliferation of Human Nasopharyngeal Carcinoma Cells by Regulating α7AChR, ERK, HIF-1α and VEGF/PEDF Signaling. Dingbo Shi, et al. PLoS One. 2012;7(8):e43898. PMC3432052, Figure 7
Pathway figure: Nicotine Promotes Proliferation of Human Nasopharyngeal Carcinoma Cells by Regulating A7AChR, ERK, HIF-1A and VEGF/PEDF Signaling
